Pathway figure: Potential therapeutic mechanisms of Y-27632 on cisplatin-induced suppression of lung cancer and its neuroprotective roles in the peripheral nerves
Paper: Therapeutic effect of Y-27632 on tumorigenesis and cisplatin-induced peripheral sensory loss through RhoA-NF-κB. Yi Zhu, et al. Mol Cancer Res. ;17(9):1910-1919. PMC6774348, Figure 5
Automatic matches of the figure's words to Homo sapiens gene names (unchecked): RHOA, ROCK2, ROCK1, NFKB1, NFKB2, REL, RELA, RELB

Caption: Cisplatin suppresses tumor growth but also induces cellular stress. At the peripheral nerve-epidermis interface in the mouse footpad, cisplatin-induced RhoA activation increases NF-κB hyper-activation, which led to peripheral neuropathy. Functional inhibition of RhoA signaling pathway by Y-27632 can promote cancer cell apoptosis, decrease NF-κB-induced chemoresistance, and prevent the loss of ENFs in the mouse footpad.
